MNXR113315: (-)-solanapyrone-A lyase (decyclizing)

Reaction: prosolanapyrone III (MNXM3086) = (-)-solanapyrone A (MNXM5352)
Mass and charge balanced.
Compounds:
- prosolanapyrone III (MNXM3086; chebi:63164), C18H22O4, charge 0, SMILES C/C=C/C=C/CCCC/C=C/C1=CC(OC)=C(C=O)C(=O)O1
- (-)-solanapyrone A (MNXM5352; chebi:38229), C18H22O4, charge 0, SMILES COC1=C(C=O)C(=O)OC([C@H]2[C@@H]3CCCC[C@@H]3C=C[C@@H]2C)=C1
EC numbers: 5.5.1.20 (prosolanapyrone-III cycloisomerase)

The same reaction in each source database:
- KEGG R09918 ((-)-solanapyrone-A lyase (decyclizing)): Prosolanapyrone III <=> (-)-Solanapyrone A
- MetaCyc RXN-12675: prosolanapyrone III => solanapyrone A
- Rhea 31683: prosolanapyrone III = (-)-solanapyrone A
- ModelSEED rxn16756 (prosolanapyrone-III:(-)-solanapyrone A isomerase; (-)-solanapyrone-A lyase (decyclizing); R09918; prosolanapyrone-III cycloisomerase): Prosolanapyrone III = (-)-Solanapyrone A
